RHEA:69360: L-tyrosyl-[protein] + bromide + H2O2 + H(+) = 3-bromo-L-tyrosyl-[protein] + 2 H2O

Left side:
- L-tyrosyl-[protein]: GENERIC:10136; reactive part L-tyrosine residue (CHEBI:46858)
- bromide: CHEBI:15858; formula Br, charge -1; SMILES [Br-]
- H2O2 [hydrogen peroxide]: CHEBI:16240; formula H2O2, charge 0; SMILES OO
- H(+) [hydron]: CHEBI:15378; formula H, charge 1; SMILES [H+]
Right side:
- 3-bromo-L-tyrosyl-[protein]: GENERIC:17686; reactive part 3-bromo-L-tyrosine residue (CHEBI:183512)
- 2 x H2O [water]: CHEBI:15377; formula H2O, charge 0; SMILES O
Reaction SMILES (left to right): *N[C@@H](CC1=CC=C(O)C=C1)C(*)=O.[Br-].[H]OO[H].[H+]>>*N[C@@H](CC1=CC=C(O)C(Br)=C1)C(*)=O.[H]O[H].[H]O[H]
Status: approved, chemically balanced.
Comment: Muti-step reaction: RHEA:66016 and RHEA:69356

Enzymes curated in Swiss-Prot (11 proteins, 8 organisms):
- Homo sapiens (Human): EPX, Eosinophil peroxidase (P11678; physiological direction left-to-right; by similarity); PXDN, Peroxidasin homolog (Q92626; physiological direction left-to-right; experimental; PMID:32571911)
- Mus musculus (Mouse): Epx, Eosinophil peroxidase (P49290; physiological direction left-to-right; by similarity); Pxdn, Peroxidasin homolog (Q3UQ28; physiological direction left-to-right; experimental; PMID:32571911, PMID:32675287)
- Sus scrofa (Pig): EPX, Eosinophil peroxidase (P80550; physiological direction left-to-right; experimental; PMID:10090740)
- Caenorhabditis briggsae: pxn-1, Peroxidasin homolog (A8WQH2; physiological direction left-to-right; by similarity)
- Caenorhabditis elegans: pxn-2, Peroxidasin homolog pxn-2 (G5EG78; physiological direction left-to-right; by similarity); pxn-1, Peroxidasin homolog pxn-1 (Q1ENI8; physiological direction left-to-right; by similarity)
- Drosophila melanogaster (Fruit fly): Pxn, Peroxidasin (Q9VZZ4; physiological direction left-to-right; by similarity)
- Equus caballus (Horse): EPX, Eosinophil peroxidase (F6RBT1; physiological direction left-to-right; by similarity)
- Xenopus tropicalis (Western clawed frog) (Silurana tropicalis): pxdn, Peroxidasin (A4IGL7; physiological direction left-to-right; by similarity)

Literature: PMID:32571911
